IDO1: innate immunity interactions
Curated in InnateDB. Organism: Homo sapiens.

DDX24 physically interacts with IDO1 (physical interaction). two hybrid, PMID 16169070
IDO1 interacts with IFNG (physical association; IDO1 dna). chromatin immunoprecipitation assays, epithelial cell, amniotic cell line, PMID 16785527
IDO1 interacts with IFNGR1 (physical association; IDO1 dna). chromatin immunoprecipitation assays, epithelial cell, amniotic cell line, PMID 16785527
IDO1 interacts with STAT1 (physical association; IDO1 dna). unspecified method, PMID 8663541; chromatin immunoprecipitation assays, epithelial cell, amniotic cell line, PMID 16785527
IDO1 physically interacts with PPP1R16A (physical interaction). two hybrid, PMID 16169070